# CDC25C
Organism: Homo sapiens
Identifier: P30307
Protein name: M-phase inducer phosphatase 3

Regulation collected from pathway and interaction resources:
- CHEK1 (Serine/threonine-protein kinase Chk1) activates (majority of sources) or inhibits CDC25C [ACSN, BioGRID, Cui2007, DIP, HINT, HPRD, HPRD-phos, IntAct, KEGG-MEDICUS, Kinexus, NCI-PID, PhosphoPoint, PhosphoSite, REACH, RLIMS-P, Reactome, SIGNOR, SPIKE, Sparser, dbPTM, iPTMnet, phosphoELM; PMID 11313986, 12478465, 12814430, 15459660, 15798197, 17102137, 17116885, 17296725, 17384638, 17568790, 17582221, 18677104, 19793801, 20126263, 9278512, 9836640, 9889122, 15705874, 9278511, 10681541, 11016625, 11390642, 11836499, 12660173, 12902976, 15225637, 16330544, 16705183, 17035231, 19330022, 28430840, 29735693, 32357935, 10557092, 11333986, 11551930, 20068231, 9543386, 10209160, 10214922, 10391675, 10567715, 10676638, 11027648, 11240139, 11741534, 11790561, 12399544, 12505356, 12742231, 14681223, 15282313, 15296723, 15736430, 16488126, 17097061, 17287122, 17634129, 18321553, 19401701, 19490919, 20068082, 20700484, 20716119, 20860841, 21035467, 21152443, 22842784, 23748345, 23874958, 23880065, 24079846, 24503238, 24505404, 24525428, 24906315, 24922656, 25512053, 26485758, 26542114, 27038604, 27252650, 27603133, 28396830, 28442587, 28961555, 29071385, 29425806, 29774099, 30400903, 31258731, 31881805, 31930279, 32393310, 32518522, 33320980, 33953335, 35017636, 9585407, 9659898, 9744884, 9810229, 9914179, 17145710, 15150265, 15629715]
- CHEK2 (Serine/threonine-protein kinase Chk2) activates (majority of sources) or inhibits CDC25C [ACSN, BioGRID, HINT, HPRD, HPRD-phos, KEGG-MEDICUS, Kinexus, NCI-PID, PhosphoNetworks, PhosphoPoint, PhosphoSite, REACH, RLIMS-P, Reactome, SIGNOR, SPIKE, Sparser, Wang, iPTMnet, phosphoELM; PMID 11313986, 12478465, 12814430, 15459660, 15810020, 17464182, 17568790, 18566216, 20126263, 9278512, 9836640, 9889122, 11053450, 10744722, 11438675, 12024051, 12402044, 12897801, 12909615, 16311512, 16481012, 16705183, 25361978, 28094252, 28430840, 10557092, 11333986, 11551930, 20068231, 9543386, 10681541, 12941695, 15150265, 15629715, 15791647, 9278511, 10097108, 10435585, 11240139, 11557032, 11583839, 11728459, 12505356, 12711320, 12835754, 15073169, 15282313, 15707569, 16488126, 17097061, 18321553, 19165865, 20599567, 20637859, 20860841, 21152443, 21924579, 22842784, 23470866, 23705030, 23788960, 23880065, 24503238, 24906315, 25914884, 26485758, 26633535, 27038604, 27252650, 27427153, 27801830, 29302370, 29425806, 29774099, 30400903, 32393310, 32518522, 33322746, 33628174]
- CDK1 (Cyclin-dependent kinase 1) activates (majority of sources) or inhibits CDC25C [ACSN, BioGRID, CancerCellMap, HINT, HPRD, HPRD-phos, IntAct, Kinexus, PhosphoPoint, PhosphoSite, REACH, RLIMS-P, SIGNOR, SPIKE, Sparser, Wang, iPTMnet, phosphoELM; PMID 10373560, 1075565, 11313986, 12124778, 12478465, 12814430, 15279786, 15917306, 16123593, 17303408, 17568790, 17596790, 17660363, 18073536, 18590585, 18786381, 19652693, 7575488, 8348613, 10864927, 18272572, 12036951, 17349584, 23567337, 27880917, 16964243, 18212344, 18669648, 18691976, 20068231, 8119945, 11836499, 8440392, 9141461, 9268380, 9585407, 9733650, 12742231, 12766774, 17110335, 20668692, 24710276, 32075732, 10037602, 16682204, 16697662, 19350548, 28396830, 29915393, 16189514]
- PLK1 (Serine/threonine-protein kinase PLK1) activates CDC25C [ACSN, BioGRID, DIP, DOMINO, HINT, HPRD, HPRD-phos, IntAct, Kinexus, NCI-PID, PhosphoNetworks, PhosphoPoint, PhosphoSite, REACH, RLIMS-P, Reactome, SIGNOR, SPIKE, Sparser, Wang, iPTMnet, phosphoELM; PMID 17596790, 18931676, 19270156, 19622404, 19686080, 11202906, 17307877, 19597481, 12595692, 14532005, 19503101, 11897663, 16753148, 14968113, 10980711, 17097061, 17634129, 19607708, 20668692, 22852086, 24525428, 25506060, 27038604, 28396830, 32251461, 32393310, 32518522, 16189514]
- PLK3 (Serine/threonine-protein kinase PLK3) activates CDC25C [ACSN, Cui2007, HINT, HPRD, HPRD-phos, Kinexus, NCI-PID, PhosphoNetworks, PhosphoPoint, PhosphoSite, REACH, RLIMS-P, Reactome, SIGNOR, SPIKE, Sparser, Wang, dbPTM, iPTMnet, phosphoELM; PMID 17596790, 18931676, 19270156, 19622404, 19686080, 10557092, 14968113, 11333986, 11551930, 20068231, 9278512, 9543386, 10681541, 10744722, 11897663, 12941695, 15150265, 15629715, 15791647, 9278511, 9836640, 19607708, 27038604, 29171762, 16189514]
- CCNB1 (G2/mitotic-specific cyclin-B1) acts on CDC25C [ACSN, HPRD, RLIMS-P; PMID 10373560, 1075565, 11313986, 12124778, 12478465, 12814430, 15279786, 15917306, 16123593, 17303408, 17568790, 17596790, 17660363, 18073536, 18590585, 18786381, 19652693, 7575488, 8348613, 10864927, 1836978, 8402895, 10444066]
- MARK3 (MAP/microtubule affinity-regulating kinase 3) inhibits CDC25C [HINT, HPRD, HPRD-phos, Kinexus, PhosphoPoint, PhosphoSite, REACH, SIGNOR, Sparser, iPTMnet, phosphoELM; PMID 15319445, 16968750, 9543386, 10557092, 11333986, 11551930, 20068231, 9278512, 12941695, 10681541, 10744722, 15150265, 15629715, 15791647, 9278511, 9836640, 10786669, 11741534, 16356754, 17097061, 27038604, 35017636]
- BRSK1 (Serine/threonine-protein kinase BRSK1) inhibits CDC25C [HPRD, HPRD-phos, PhosphoPoint, PhosphoSite, SIGNOR, iPTMnet, phosphoELM; PMID 10557092, 11333986, 11551930, 20068231, 9278512, 9543386, 15150265, 10681541, 10744722, 12941695, 15629715, 15791647, 9278511, 9836640, 10786669, 20639859, 27246979, 7982962]
- BRSK2 (Serine/threonine-protein kinase BRSK2) acts on CDC25C [HPRD, HPRD-phos, PhosphoPoint, PhosphoSite, Sparser, iPTMnet, phosphoELM; PMID 10557092, 11333986, 11551930, 20068231, 9278512, 9543386, 15150265, 10681541, 10744722, 12941695, 15629715, 15791647, 9278511, 9836640, 26626945]
- MAPK14 (Mitogen-activated protein kinase 14) inhibits CDC25C [HPRD, HPRD-phos, PhosphoPoint, PhosphoSite, SIGNOR, SPIKE, iPTMnet, phosphoELM; PMID 10557092, 11333986, 11551930, 20068231, 9278512, 9543386, 10681541, 10744722, 12941695, 15150265, 15629715, 15791647, 9278511, 9836640, 16189514]
- PKN1 (Serine/threonine-protein kinase N1) acts on CDC25C [HPRD, HPRD-phos, PhosphoPoint, PhosphoSite, RLIMS-P, SIGNOR, Sparser, iPTMnet, phosphoELM; PMID 10557092, 11333986, 11551930, 20068231, 9278512, 9543386, 15791647, 10681541, 10744722, 12941695, 15150265, 15629715, 9278511, 9836640]
- CCNB2 (G2/mitotic-specific cyclin-B2) activates CDC25C [ACSN, Wang; PMID 10373560, 11313986, 12478465, 12814430, 16123593, 8348613]
- CDK2 (Cyclin-dependent kinase 2) activates CDC25C [HINT, HPRD, PhosphoSite, REACH, SIGNOR, Sparser, Wang, iPTMnet, phosphoELM; PMID 16191191, 23567337, 8475101, 20530684, 28396830]
- TP53 (Cellular tumor antigen p53) inhibits CDC25C [HPRD, SPIKE, Sparser; PMID 10853038, 16753148, 29302370, 18431400, 16713569]
- YWHAQ (14-3-3 protein theta) inhibits CDC25C [Cui2007, HINT, HPRD, SIGNOR, Wang; PMID 27880917, 35271311, 36931259, 9543386, 20068082]
- MAPK8 (Mitogen-activated protein kinase 8) inhibits CDC25C [HPRD, Kinexus, PhosphoSite, SIGNOR, iPTMnet, phosphoELM; PMID 12742231, 20220133, 7513216, 8119945]
- MAPK9 (Mitogen-activated protein kinase 9) inhibits CDC25C [HPRD, PhosphoNetworks, PhosphoSite, SIGNOR, iPTMnet, phosphoELM; PMID 12742231, 16964243, 8119945, 20220133]
- PPP1CA (Serine/threonine-protein phosphatase PP1-alpha catalytic subunit) activates CDC25C [DEPOD, Kinexus, SIGNOR, Wang; PMID 14592972, 16467385, 11897663, 9543386]
- ATR (Serine/threonine-protein kinase ATR) activates CDC25C [REACH, RLIMS-P, SIGNOR, Sparser, iPTMnet; PMID 28264028, 28986085, 29922597]
- FOXM1 (Forkhead box protein M1) activates CDC25C [SPIKE; PMID 15817462, 16955137, 20351091]
- BRCA1 (Breast cancer type 1 susceptibility protein) inhibits CDC25C [REACH, SIGNOR; PMID 22743332, 23246971]
- CCNB1+CDK1 complex activates CDC25C [SIGNOR; PMID 10864927, 10913154]
- LCK (Tyrosine-protein kinase Lck) acts on CDC25C [HPRD, PhosphoPoint, SPIKE; PMID 11389730, 16189514]
- MAPKAPK2 (MAP kinase-activated protein kinase 2) inhibits CDC25C [HPRD, Kinexus, PhosphoSite, SPIKE, iPTMnet, phosphoELM; PMID 9543386, 15629715]
- PPP1CB (Serine/threonine-protein phosphatase PP1-beta catalytic subunit) activates CDC25C [DEPOD, Wang; PMID 14592972, 16467385]
- PPP1CC (Serine/threonine-protein phosphatase PP1-gamma catalytic subunit) activates CDC25C [DEPOD, Wang; PMID 14592972, 16467385]
- CCNE2+CDK2 complex activates CDC25C [SIGNOR; PMID 20530684]
- CDC14B (Dual specificity protein phosphatase CDC14B) acts on CDC25C [DEPOD; PMID 21379580]
- CSNK2A1 (Casein kinase II subunit alpha) inhibits CDC25C [Kinexus, PhosphoSite, SIGNOR, iPTMnet; PMID 15064744]
- CSNK2A1+CSNK2B complex inhibits CDC25C [SPIKE; PMID 15940255]
- MAP3K7 (Mitogen-activated protein kinase kinase kinase 7) acts on CDC25C [PhosphoSite, REACH; PMID 32518522]
- MAPK10 (Mitogen-activated protein kinase 10) inhibits CDC25C [SIGNOR, iPTMnet; PMID 20220133]
- NFYA+NFYB+NFYC complex activates (majority of sources) or inhibits CDC25C [SPIKE; PMID 15831478]
- PIM1 (Serine/threonine-protein kinase pim-1) activates CDC25C [SIGNOR; PMID 16356754]
- SYK (Tyrosine-protein kinase SYK) inhibits CDC25C [REACH, RLIMS-P, SIGNOR, Sparser, iPTMnet; PMID 25506060]
- Signalling regulators without a cited paper, each inhibits CDC25C: CAMK2A, CAMK2B, CAMK2D, CAMK2G, PRKACA, PRKACB, PRKACG, PRKAR1A, PRKAR1B, PRKAR2A, PRKAR2B, PRKX [Wang]
- Signalling regulators without a cited paper, each acts on CDC25C: CHEK2, MAPK1, MAPK3, PRKG2 [iPTMnet]; RPS6KA1 [PhosphoSite, iPTMnet]
- Signalling regulators without a cited paper, each activates CDC25C: MAPK12 [Wang, iPTMnet]; SPDYA, SPDYC [Wang]
- TP53 (Cellular tumor antigen p53) represses transcription of CDC25C [DoRothEA-A, ExTRI, HTRI, HTRIdb, NTNU.Curated, PAZAR, RegNetwork, TRED, DoRothEA confidence A; PMID 11396965, 11972334, 15574328, 16582636, 16807237, 19861536]
- FOXM1 (Forkhead box protein M1) represses transcription of CDC25C [ARACNe-GTEx, GEREDB, ReMap, TFe, DoRothEA confidence A; PMID 16955137, 18345025]
- MYC (Myc proto-oncogene protein) induces transcription of CDC25C [DoRothEA-A, HTRI, HTRIdb, RegNetwork, TFactS, TRED, TRRUST, DoRothEA confidence A; PMID 12747840, 22446629]
- TP73 (Tumor protein p73) represses transcription of CDC25C [ARACNe-GTEx, ExTRI, HTRI, HTRIdb, NTNU.Curated, DoRothEA confidence D; PMID 11396965, 19861536]
- CEBPB (CCAAT/enhancer-binding protein beta) induces transcription of CDC25C [ExTRI, NTNU.Curated; PMID 22722334]
- E2F4 (Transcription factor E2F4) induces transcription of CDC25C [DoRothEA-A, ENCODE-proximal, HTRI, HTRIdb, PAZAR, ReMap, DoRothEA confidence A; PMID 11799066]
- FOXP3 (Forkhead box protein P3) regulates transcription of CDC25C [HTRIdb; PMID 20554955]
- MTF1 (Metal regulatory transcription factor 1) induces transcription of CDC25C [ExTRI, NTNU.Curated; PMID 21138961]
- NFYA (Nuclear transcription factor Y subunit alpha) induces transcription of CDC25C [ExTRI, NTNU.Curated; PMID 12741956]
- OLIG2 (Oligodendrocyte transcription factor 2) induces transcription of CDC25C [Pavlidis2021; PMID 27165742]
- OTX2 (Homeobox protein OTX2) induces transcription of CDC25C [TRRUST, DoRothEA confidence D; PMID 21047732]
- TP63 (Tumor protein 63) induces transcription of CDC25C [HTRI, HTRIdb, DoRothEA confidence D; PMID 19861536]
- ZNF331 (Zinc finger protein 331) represses transcription of CDC25C [ExTRI, NTNU.Curated; PMID 20395210]
- Transcription factors without a cited paper, each induces transcription of CDC25C: SP1 [RegNetwork, TFactS, TRED, TRRD, DoRothEA confidence A]
- hsa-miR-125b targets the mRNA of CDC25C [miRecords; PMID 21935352]
- hsa-miR-141-3p targets the mRNA of CDC25C [miRTarBase; PMID 23596351]
- Small molecules without a cited paper, each acts on CDC25C: 3385 [CancerDrugsDB]
- Phosphorylation at Thr48 by CDK1 [HPRD, KEA, PhosphoSite, SIGNOR, phosphoELM; PMID 18669648, 8119945, 10037602, 10864927]; CCNB1 [SIGNOR; PMID 10864927]
- Phosphorylation at Thr67 by CDK1 [HPRD, KEA, PhosphoSite, SIGNOR, phosphoELM; PMID 18669648, 20068231, 8119945, 10037602, 10864927]; CCNB1 [SIGNOR; PMID 10864927]
- Phosphorylation at Ser75 by PLK1 [PhosphoSite]
- Phosphorylation at Ser122 by CDK1 [HPRD, KEA, PhosphoSite, SIGNOR, phosphoELM; PMID 8119945, 10864927]; CCNB1 [SIGNOR; PMID 10864927]
- Phosphorylation at Thr130 by CDK1 [HPRD, KEA, PhosphoSite, SIGNOR, phosphoELM; PMID 8119945, 10864927]; CCNB1 [SIGNOR; PMID 10864927]
- Phosphorylation at Ser168 by CDK1 [HPRD, KEA, PhosphoSite, SIGNOR, phosphoELM; PMID 16964243, 18212344, 18691976, 8119945, 12742231, 10037602]; MAPK9 [HPRD, KEA, PhosphoNetworks, PhosphoSite, SIGNOR, phosphoELM; PMID 12742231, 16964243, 8119945, 20220133]; MAPK8 [HPRD, KEA, PhosphoSite, SIGNOR, phosphoELM; PMID 12742231, 20220133]; MAPK10 [SIGNOR; PMID 20220133]
- Phosphorylation at Ser191 by PLK3 [KEA, NCI-PID, PhosphoNetworks, PhosphoSite, REACH, RLIMS-P, Reactome, SIGNOR, Sparser, dbPTM, phosphoELM; PMID 14968113, 27038604, 29171762]
- Phosphorylation at Ser198 by PLK1 [HPRD, KEA, NCI-PID, PhosphoNetworks, PhosphoSite, REACH, RLIMS-P, Reactome, SIGNOR, Sparser, phosphoELM; PMID 11897663, 14968113, 10980711, 17097061, 17634129, 19607708, 20668692, 22852086, 24525428, 27038604, 28396830, 32251461, 32393310, 32518522]; PLK3 [HPRD, KEA, PhosphoNetworks, PhosphoSite, SIGNOR, dbPTM, phosphoELM; PMID 11897663, 14968113]; PPP1CA [KEA; PMID 11897663]
- Phosphorylation at Ser214 by CDK1 [HPRD, KEA, PhosphoSite, REACH, RLIMS-P, SIGNOR, Sparser, phosphoELM; PMID 8119945, 12766774, 10037602, 10864927, 16682204, 16697662, 28396830, 29915393]; CCNB1 [SIGNOR; PMID 10864927]; CDK2 [HPRD, PhosphoSite, REACH, SIGNOR, phosphoELM; PMID 20530684]; CCNE2 [SIGNOR; PMID 20530684]
- Dephosphorylation at Ser216 by PPP1CA [DEPOD; PMID 14592972, 16467385]; PPP1CB [DEPOD; PMID 14592972, 16467385]; PPP1CC [DEPOD; PMID 14592972, 16467385]
- Phosphorylation at Ser216 by CHEK1 [HPRD, KEA, NCI-PID, PhosphoSite, REACH, RLIMS-P, Reactome, SIGNOR, Sparser, dbPTM, phosphoELM; PMID 10557092, 11333986, 11551930, 20068231, 9278512, 9543386, 10681541, 9278511, 10209160, 10214922, 10391675, 10567715, 10676638, 11027648, 11240139, 11741534, 11790561, 12399544, 12505356, 12742231, 14681223, 15282313, 15736430, 16488126, 17097061, 17287122, 17634129, 18321553, 19401701, 20068082, 20700484, 20716119, 20860841, 21035467, 21152443, 22842784, 23748345, 23874958, 23880065, 24079846, 24503238, 24505404, 24525428, 24906315, 24922656, 25512053, 26485758, 26542114, 27038604, 27252650, 27603133, 28396830, 28442587, 28961555, 29071385, 29425806, 29774099, 30400903, 31258731, 31881805, 31930279, 32393310, 32518522, 33320980, 33953335, 35017636, 9585407, 9659898, 9744884, 9810229, 9889122, 9914179, 15150265, 15629715]; CHEK2 [HPRD, KEA, NCI-PID, PhosphoNetworks, PhosphoSite, REACH, RLIMS-P, Reactome, SIGNOR, Sparser, phosphoELM; PMID 10557092, 11333986, 11551930, 20068231, 9278512, 9543386, 10681541, 10744722, 12941695, 15150265, 15629715, 15791647, 9278511, 9836640, 10097108, 10435585, 11240139, 11557032, 11583839, 11728459, 12505356, 12711320, 12835754, 15073169, 15282313, 15707569, 16481012, 16488126, 17097061, 18321553, 19165865, 20599567, 20637859, 20860841, 21152443, 21924579, 22842784, 23705030, 23788960, 23880065, 24503238, 24906315, 25914884, 26485758, 26633535, 27252650, 27427153, 27801830, 28094252, 29302370, 29425806, 29774099, 30400903, 32393310, 32518522, 33322746, 33628174]; MARK3 [HPRD, KEA, PhosphoSite, REACH, SIGNOR, Sparser, phosphoELM; PMID 10557092, 11333986, 11551930, 20068231, 9278512, 9543386, 10681541, 10744722, 12941695, 15150265, 15629715, 15791647, 9278511, 9836640, 10786669, 11741534, 16356754, 17097061, 35017636]; PLK3 [HPRD, KEA, PhosphoSite, REACH, SIGNOR, Sparser, phosphoELM; PMID 10557092, 11333986, 11551930, 20068231, 9278512, 9543386, 10681541, 10744722, 12941695, 15150265, 15629715, 15791647, 9278511, 9836640, 19607708]; BRSK2 [HPRD, KEA, PhosphoSite, Sparser, phosphoELM; PMID 10557092, 11333986, 11551930, 20068231, 9278512, 9543386, 10681541, 10744722, 12941695, 15150265, 15629715, 15791647, 9278511, 9836640, 26626945]; BRSK1 [HPRD, KEA, PhosphoSite, SIGNOR, phosphoELM; PMID 10557092, 11333986, 11551930, 20068231, 9278512, 9543386, 10681541, 10744722, 12941695, 15150265, 15629715, 15791647, 9278511, 9836640]; PKN1 [HPRD, KEA, PhosphoSite, RLIMS-P, SIGNOR, Sparser, phosphoELM; PMID 10557092, 11333986, 11551930, 20068231, 9278512, 9543386, 10681541, 10744722, 12941695, 15150265, 15629715, 15791647, 9278511, 9836640]; MAPK14 [HPRD, KEA, PhosphoSite, SIGNOR, phosphoELM; PMID 10557092, 11333986, 11551930, 20068231, 9278512, 9543386, 10681541, 10744722, 12941695, 15150265, 15629715, 15791647, 9278511, 9836640]; ATR [REACH, RLIMS-P, SIGNOR, Sparser; PMID 28264028, 28986085, 29922597]; SYK [REACH, RLIMS-P, SIGNOR, Sparser; PMID 25506060]; PPP1CA [KEA; PMID 9543386]; MAPKAPK2 [HPRD, KEA, PhosphoSite, phosphoELM; PMID 9543386]; MAP3K7 [PhosphoSite, REACH; PMID 32518522]
- Phosphorylation at Thr236 by CSNK2A1 [KEA, PhosphoSite, SIGNOR; PMID 15064744]
- Phosphorylation at Ser247 by RPS6KA1 [PhosphoSite]
- Binding partners, no direction known: EGFR [HINT, Lit-BM-17; PMID 24658140, 25402006]; PCNA [HPRD, Lit-BM-17, SPIKE; PMID 11896603, 16189514]; PIN1 [HINT, HPRD, InnateDB, Lit-BM-17, SPIKE; PMID 10037602, 9499405, 9482729, 16713569]; PPP2R5D [HINT, SPIKE; PMID 17110335, 18056802, 17145710]; YWHAB [BioGRID, HINT, HPRD, IntAct, LMPID, Lit-BM-17, Wang; PMID 11313932, 15073169, 20564478, 15284440, 19470455, 24255178, 27880917, 28330616, 33961781, 35271311, 36931259, 12937170, 9278512, 10681541, 15791647, 16205633]; YWHAE [BioGRID, HINT, IntAct, Wang; PMID 10330186, 19331823, 27880917, 35271311, 36931259]; YWHAG [HINT, Wang; PMID 27880917, 28330616, 33961781, 35271311, 36931259]; YWHAH [HINT, HPRD, Wang; PMID 27880917, 28330616, 33961781, 35271311, 36931259, 10330186, 9278512]; YWHAZ [HINT, HPRD, IntAct, SPIKE, Wang; PMID 15161933, 27880917, 29039919, 35271311, 10864927]

Intercellular roles and location: intracellular
NetPath pathways: Fibroblast growth factor-1 (FGF1); Transforming growth factor beta (TGF-beta) receptor